mTORC1 signaling pathway
Unraveling the Multifaceted Nature of the Nuclear Function of mTOR. Alek S. Torres, et al. Biochim Biophys Acta Mol Cell Res. ;1868(2):118907-118907. PMC7725927, Fig. 1:

mTORC1 signaling pathway. Growth factors activate mTOR by signaling via PI3K/Akt and/or the MEK/MAPK/RSK cascade to suppress TSC1/2, activate Rheb, and mTOR. When activated, the mTORC1 pathway phosphorylates and activates proteins in control of cell growth and proliferation.

Text mining of the figure suggests these Homo sapiens genes: GRB2, TSC2, TSC1, RHEB, ELF3
